MapMan pathway analysis of RGA1-responsive genes
Heterotrimeric G-protein α subunit (RGA1) regulates tiller development, yield, cell wall, nitrogen response and biotic stress in rice. Ravi Ramesh Pathak, et al. Sci Rep. 2021;11:2323. PMC7840666, F1

MapMan pathway analysis of RGA1-responsive genes. All the DEGs identified in our study were mapped into regulation (A), cellular responses (B) and metabolic pathways (C) using MapMan tool (https://mapman.gabipd.org/mapman). DEGs are represented by either blue or red colour box indicating their up- and down-regulated expression, respectively.
